Reaction: ATP + 1D-myo-Inositol 3,4,5,6-tetrakisphosphate <-> ADP + 1D-myo-Inositol 1,3,4,5,6-pentakisphosphate (SABIO-RK)

Bos taurus: inositol-tetrakisphosphate 1-kinase (EC 2.7.1.134), ITPK1 (P0C0T1). Source: Synthesis and biological activity of D- and L-chiro-inositol 2,3,4,5-tetrakisphosphate: design of a novel and potent inhibitor of Ins(3,4,5,6)P4 1-kinase/Ins(1,3,4)P3 5/6-kinase (PMID 11520207).
  1D-myo-Inositol 3,4,5,6-tetrakisphosphate + ATP => 1D-myo-Inositol 1,3,4,5,6-pentakisphosphate + ADP; tissue aorta; inhibited by D-chiro-Inositol 2,3,4,5-tetrakisphosphate; concentration(1D-myo-Inositol 3,4,5,6-tetrakisphosphate) 3e-07 M, concentration(Enzyme) 0.007 mg/ml, IC50(D-chiro-Inositol 2,3,4,5-tetrakisphosphate) 1.5e-06 ± 7e-07 M, concentration(ATP) 0.005 M
  ATP + 1D-myo-Inositol 3,4,5,6-tetrakisphosphate => 1D-myo-Inositol 1,3,4,5,6-pentakisphosphate + ADP; tissue aorta; inhibited by 1D-myo-Inositol 1,3,4-trisphosphate; IC50(Inositol 1,3,4-trisphosphate) 2.8e-07 M, concentration(Enzyme) 0.007 mg/ml, concentration(ATP) 0.005 M, concentration(1D-myo-Inositol 3,4,5,6-tetrakisphosphate) 3e-07 M
Homo sapiens: inositol-tetrakisphosphate 1-kinase (EC 2.7.1.134), ITPK1 (Q13572). Source: Multitasking in signal transduction by a promiscuous human Ins(3,4,5,6)P(4) 1-kinase/Ins(1,3,4)P(3) 5/6-kinase (PMID 11042108).
  ATP + 1D-myo-Inositol 3,4,5,6-tetrakisphosphate => ADP + 1D-myo-Inositol 1,3,4,5,6-pentakisphosphate; rate law Michaelis-Menten; recombinant; pH 7.2, 37 °C; Km(1D-myo-Inositol 3,4,5,6-tetrakisphosphate) 1e-07 ± 1e-08 M, concentration(ATP) 0.005 M, Vmax 1.3e-05 ± 1.15e-06 mol s^-1 g^-1
Homo sapiens: inositol-tetrakisphosphate 1-kinase (EC 2.7.1.134), ITPK1 (Q13572). Source: The Ins(1,3,4)P3 5/6-kinase/Ins(3,4,5,6)P4 1-kinase is not a protein kinase (PMID 15762844).
  ADP + 1D-myo-Inositol 1,3,4,5,6-pentakisphosphate => ATP + 1D-myo-Inositol 3,4,5,6-tetrakisphosphate; rate law Michaelis-Menten; recombinant; pH 7.6, 37 °C; Km(1D-myo-Inositol 1,3,4,5,6-pentakisphosphate) 3e-08 ± 1e-09 M, Vmax 2.667e-07 ± 8.333e-09 mol s^-1 g^-1
Homo sapiens: inositol-tetrakisphosphate 1-kinase (EC 2.7.1.134), ITPK1 (Q13572). Source: On the contribution of stereochemistry to human ITPK1 specificity: Ins(1,4,5,6)P4 is not a physiologic substrate (PMID 16376887).
  ATP + 1D-myo-Inositol 3,4,5,6-tetrakisphosphate => ADP + 1D-myo-Inositol 1,3,4,5,6-pentakisphosphate; inhibited by 1D-myo-Inositol 1,3,4-trisphosphate; rate law Inhibition; recombinant; pH 7.2, 37 °C; IC50(1D-myo-Inositol 1,3,4-trisphosphate) 7.6e-06 M, Ki(1D-myo-Inositol 1,3,4-trisphosphate) 1.5e-07 M, concentration(1D-myo-Inositol 3,4,5,6-tetrakisphosphate) 5e-06 M, concentration(1D-myo-Inositol 1,3,4-trisphosphate) 1e-06 to 0.0001 M, concentration(unknown compound) 0.00024 mg/ml
  1D-myo-Inositol 3,4,5,6-tetrakisphosphate + ATP => 1D-myo-Inositol 1,3,4,5,6-pentakisphosphate + ADP; inhibited by 1D-myo-Inositol 3,5,6-trisphosphate; rate law Inhibition; recombinant; pH 7.2, 37 °C; IC50(1D-myo-Inositol 3,5,6-trisphosphate) 0.0001 M, concentration(unknown compound) 0.00024 mg/ml, Ki(1D-myo-Inositol 3,5,6-trisphosphate) 2e-06 M, concentration(1D-myo-Inositol 3,5,6-trisphosphate) 1e-06 to 0.0001 M, concentration(1D-myo-Inositol 3,4,5,6-tetrakisphosphate) 5e-06 M
Homo sapiens: inositol-tetrakisphosphate 1-kinase (EC 2.7.1.134), LAMC2 (Q13752). Source: The Ins(1,3,4)P3 5/6-kinase/Ins(3,4,5,6)P4 1-kinase is not a protein kinase (PMID 15762844).
  1D-myo-Inositol 3,4,5,6-tetrakisphosphate + ATP => 1D-myo-Inositol 1,3,4,5,6-pentakisphosphate + ADP; rate law Michaelis-Menten; recombinant; pH 7.6, 37 °C; Km(1D-myo-Inositol 3,4,5,6-tetrakisphosphate) 5e-08 M, Vmax 3.667e-06 mol s^-1 g^-1
  1D-myo-Inositol 3,4,5,6-tetrakisphosphate + ATP => 1D-myo-Inositol 1,3,4,5,6-pentakisphosphate + ADP
  ATP + 1D-myo-Inositol 3,4,5,6-tetrakisphosphate => 1D-myo-Inositol 1,3,4,5,6-pentakisphosphate + ADP
  1D-myo-Inositol 3,4,5,6-tetrakisphosphate + ATP => ADP + 1D-myo-Inositol 1,3,4,5,6-pentakisphosphate
  ATP + 1D-myo-Inositol 3,4,5,6-tetrakisphosphate => ADP + 1D-myo-Inositol 1,3,4,5,6-pentakisphosphate
  ADP + 1D-myo-Inositol 1,3,4,5,6-pentakisphosphate => 1D-myo-Inositol 3,4,5,6-tetrakisphosphate + ATP
Rattus norvegicus: inositol-tetrakisphosphate 1-kinase (EC 2.7.1.134). Source: Properties of the inositol 3,4,5,6-tetrakisphosphate 1-kinase purified from rat liver. Regulation of enzyme activity by inositol 1,3,4-trisphosphate (PMID 8999935).
  ATP + 1D-myo-Inositol 3,4,5,6-tetrakisphosphate => 1D-myo-Inositol 1,3,4,5,6-pentakisphosphate + ADP; tissue liver; rate law Michaelis-Menten; pH 7.2, 37 °C; concentration(1D-myo-Inositol 3,4,5,6-tetrakisphosphate) 0 to 8e-06 M, concentration(ATP) 0.005 M, Km(1D-myo-Inositol 3,4,5,6-tetrakisphosphate) 3.6e-07 ± 1e-08 M, Vmax 9.833e-08 ± 1.667e-09 mol s^-1 g^-1, concentration(unknown compound) 0.0009 mg/ml
  1D-myo-Inositol 3,4,5,6-tetrakisphosphate + ATP => 1D-myo-Inositol 1,3,4,5,6-pentakisphosphate + ADP; tissue liver; rate law Michaelis-Menten; pH 7.2, 37 °C; concentration(1D-myo-Inositol 3,4,5,6-tetrakisphosphate) 5e-06 M, concentration(ATP) 0 to 0.0001 M, Vmax 9.667e-08 ± 3.333e-09 mol s^-1 g^-1, Km(ATP) 1.06e-05 ± 8e-08 M, concentration(unknown compound) 0.0009 mg/ml
  1D-myo-Inositol 3,4,5,6-tetrakisphosphate + ATP => ADP + 1D-myo-Inositol 1,3,4,5,6-pentakisphosphate; tissue liver; inhibited by 1D-myo-Inositol 1,3,4-trisphosphate; rate law Competitive inhibition; pH 7.2, 37 °C; concentration(1D-myo-Inositol 3,4,5,6-tetrakisphosphate) 7.5e-08 to 3.7e-07 M, Km(1D-myo-Inositol 3,4,5,6-tetrakisphosphate) 3.6e-07 ± 1e-08 M, concentration(1D-myo-Inositol 1,3,4-trisphosphate) 0 to 4e-07 M, Ki(1D-myo-Inositol 1,3,4-trisphosphate) 2e-07 ± 1e-08 M, Vmax 9.833e-08 ± 1.667e-09 mol s^-1 g^-1, concentration(unknown compound) 0.00087 mg/ml, concentration(ATP) 0.005 M
  ATP + 1D-myo-Inositol 3,4,5,6-tetrakisphosphate => 1D-myo-Inositol 1,3,4,5,6-pentakisphosphate + ADP; tissue liver; inhibited by 1D-myo-Inositol 1,3,4,5-tetrakisphosphate; rate law Competitive inhibition; pH 7.2, 37 °C; Km(1D-myo-Inositol 3,4,5,6-tetrakisphosphate) 3.6e-07 ± 1e-08 M, concentration(unknown compound) 0.00087 mg/ml, Ki(1D-myo-Inositol 1,3,4,5-tetrakisphosphate) 9e-06 ± 1e-06 M, Vmax 9.833e-08 ± 1.667e-09 mol s^-1 g^-1, concentration(ATP) 0.005 M, concentration(1D-myo-Inositol 3,4,5,6-tetrakisphosphate) 7.5e-08 to 3.7e-07 M
  ATP + 1D-myo-Inositol 3,4,5,6-tetrakisphosphate => ADP + 1D-myo-Inositol 1,3,4,5,6-pentakisphosphate; tissue liver; inhibited by 1D-myo-Inositol 1,3,4,6-tetrakisphosphate; rate law Competitive inhibition; pH 7.2, 37 °C; Ki(1D-myo-Inositol 1,3,4,6-tetrakisphosphate) 1.45e-05 ± 2e-07 M, concentration(1D-myo-Inositol 3,4,5,6-tetrakisphosphate) 7.5e-08 to 3.7e-07 M, Km(1D-myo-Inositol 3,4,5,6-tetrakisphosphate) 3.6e-07 ± 1e-08 M, concentration(unknown compound) 0.00087 mg/ml, concentration(ATP) 0.005 M, Vmax 9.833e-08 ± 1.667e-09 mol s^-1 g^-1
  1D-myo-Inositol 3,4,5,6-tetrakisphosphate + ATP => 1D-myo-Inositol 1,3,4,5,6-pentakisphosphate + ADP; tissue liver; inhibited by 1D-myo-Inositol 1,3,4,5,6-pentakisphosphate; rate law Competitive inhibition; pH 7.2, 37 °C; concentration(1D-myo-Inositol 3,4,5,6-tetrakisphosphate) 7.5e-08 to 3.7e-07 M, concentration(unknown compound) 0.00087 mg/ml, Ki(1D-myo-Inositol 1,3,4,5,6-pentakisphosphate) 1.5e-05 ± 3e-07 M, Vmax 9.833e-08 ± 1.667e-09 mol s^-1 g^-1, concentration(ATP) 0.005 M, Km(1D-myo-Inositol 3,4,5,6-tetrakisphosphate) 3.6e-07 ± 1e-08 M
  1D-myo-Inositol 3,4,5,6-tetrakisphosphate + ATP => 1D-myo-Inositol 1,3,4,5,6-pentakisphosphate + ADP; tissue liver; inhibited by D-myo-Inositol 1,4,5-trisphosphate; rate law Competitive inhibition; pH 7.2, 37 °C; Km(1D-myo-Inositol 3,4,5,6-tetrakisphosphate) 3.6e-07 ± 1e-08 M, concentration(unknown compound) 0.00087 mg/ml, Vmax 9.833e-08 ± 1.667e-09 mol s^-1 g^-1, concentration(1D-myo-Inositol 3,4,5,6-tetrakisphosphate) 7.5e-08 to 3.7e-07 M, concentration(ATP) 0.005 M, Ki(D-myo-Inositol 1,4,5-trisphosphate) 4.8e-05 ± 1e-06 M